Data on one enzyme class from the literature (BRENDA) (part 1 of 8)

Enzyme: EC 1.1.1.8: glycerol-3-phosphate dehydrogenase (NAD+).
Synonyms: (NAD+)-dependent G3pdh, (NAD+)-dependent glycerol-3-phosphate dehydrogenase, 100383152, alpha glycerophosphate dehydrogenase, alpha-glycerol phosphate dehydrogenase (NAD), alpha-glycerophosphate dehydrogenase (NAD), Cagpd1, Cagpd1p, Cagpd2, Cagpd2p, cG3PDH, CgGPD, cGPdH, cytoplasmic NAD-dependent glycerol-3-phosphate dehydrogenase, cytosolic GPDH, dehydrogenase, glycerol phosphate, DhGPD1, G-3-P dehydrogenase, G3P dehydrogenase, G3PD, G3PD1, G3PD2, G3PD3, G3PDH, GDM, GDP2, GLPD, GLY1, glycerol 1-phosphate dehydrogenase, glycerol 3-phosphate dehydrogenase, glycerol 3-phosphate dehydrogenase 1, glycerol phosphate dehydrogenase (NAD), glycerol-3-phosphate dehydrogenase, glycerol-3-phosphate dehydrogenase 1, glycerophosphate dehydrogenase (NAD), GPD, GPD1, Gpd1p, gpd2p, GPDH, GPDH-1, GPDH-2, GPDH1, GPDH2, GPDH3, GPDH4, GPDH5, GPDH: NAD+ 2 oxidoreductase, GPDH: NAD+ 2 oxidorreductase, GPDHc1, GRMZM2G090747_T01, GRMZM2G155348_T01, GRMZM2G173195_T01, GRMZM6G161711_T01, hydroglycerophosphate dehydrogenase, L-alpha-glycerol phosphate dehydrogenase, L-alpha-glycerophosphate dehydrogenase, L-glycerol 3-phosphate dehydrogenase, L-glycerol phosphate dehydrogenase, L-glycerophosphate dehydrogenase, mGPDH, NAD+-dependent G3P dehydrogenase, NAD+-dependent glycerol 3-phosphate dehydrogenase, NAD+-dependent glycerol-3-phosphate dehydrogenase, NAD+-GPDH, NAD-alpha-glycerophosphate dehydrogenase, NAD-dependent cG3PDH, NAD-dependent glycerol phosphate dehydrogenase, NAD-dependent glycerol-3-phosphate dehydrogenase, NAD-L-glycerol-3-phosphate dehydrogenase, NAD-linked glycerol 3-phosphate dehydrogenase, NADH-dihydroxyacetone phosphate reductase, NADP+-dependent glycerol 3-phosphate dehydrogenase, SFD1, SFD1/GLY1, ZEAMMB73_Zm00001d010670, ZEAMMB73_Zm00001d041962, ZEAMMB73_Zm00001d042152, ZmGPDH1, ZmGPDH3, ZmGPDH4, ZmGPDH5
BRENDA pathways: CDP-diacylglycerol biosynthesis; glycolate and glyoxylate degradation; lipid metabolism
KEGG pathways: Biosynthesis of secondary metabolites; Glycerophospholipid metabolism; Glyoxylate and dicarboxylate metabolism; Microbial metabolism in diverse environments
MetaCyc pathways: 1,3-propanediol biosynthesis (engineered); C20,20 CDP-archaeol biosynthesis; C25,25 CDP-archaeol biosynthesis; CDP-diacylglycerol biosynthesis I; CDP-diacylglycerol biosynthesis II; CDP-diacylglycerol biosynthesis III; D-xylose degradation IV; L-arabinose degradation IV; ethylene glycol degradation; glucosylglycerol biosynthesis; glycerol-3-phosphate shuttle; phosphatidate biosynthesis (yeast)
Protein:
- Trypanosoma brucei, Saccharomyces cerevisiae, Saccharomyces cerevisiae H44-3D, Bos taurus, Homo sapiens, Locusta migratoria, Mus musculus, Oryctolagus cuniculus, Rattus norvegicus, Gallus gallus, Drosophila melanogaster, Spinacia oleracea, Drosophila virilis, Aspergillus nidulans, Leishmania mexicana, Saccharomyces cerevisiae YSH 11-6B, Cricetulus griseus, Eidolon helvum, Debaryomyces hansenii, Osmerus mordax, Leishmania major, Saccharomyces cerevisiae Y47, Arabidopsis thaliana, Escherichia coli, Starmerella magnoliae, Rattus norvegicus Lou/C, Debaryomyces nepalensis, Debaryomyces nepalensis NCYC 3413, Sus scrofa Duroc x Yorkshire x Landrace, Clonorchis sinensis, Dunaliella salina, Dunaliella salina 435, Bacillus subtilis, Urocitellus richardsonii, Mortierella alpina, Mortierella alpina ATCC 32222, Saccharomyces cerevisiae IME076, Saccharomyces cerevisiae BY4741, Saccharomyces kudriavzevii IFO1802 [Misset 1986, Albertyn 1992, Baranowski 1963, Brosemer 1969, Bentley 1973, Bentley 1974, White 1975, Collier 1976, Ostro 1977, McLoughlin 1978, Santora 1979, Kornbluth 1979, Niesel 1980, Narise 1980, Merkel 1982, Zolnierowicz 1986, Fillinger 2001, Suresh 2000, Marche 2000, Praphakar 1998, Cai 1996, Koekemoer 1995, Kim 2002, Agboola 2003, Garcia-Solis 2002]
- further papers [Chowdhury 2005, Miwa 2005, Mracek 2005, Thome 2005, Driedzic 2006, Jeong 2006, Guerra 2006, Liebscher 2006, Tsang 2008, Popp 2008, Zheng 2008, Ishijima 2008, Chanda 2008, Yeh 2008, Hagopian 2008, Lee 2008, Eanes 2009, Anunciado-Koza 2008, Taleux 2009, He 2009a, Kumar 2011, Carmon 2010, Guo 2011, Gao 2011, Kota 2010]
- further papers [Kao 2010, Fan 2011, Chen 2011, Lakshmanan 2015, Ruberto 2016, Yang 2017, Reyes 2016b, Reyes 2016c, Guadalupe-Medina 2014, Oliveira 2014]
- Sprague-Dawley; Rattus norvegicus, Rattus norvegicus Sprague-Dawley [McGinnis 1974]
- bumblebee species; Bombus sp. [Fink 1975]
- from Southeastern Wyoming; Cynomys ludovicianus [de la Roche 2012]
- fruit fly, Samarkand wild-type; Drosophila melanogaster [Niesel 1982]
- green alga; Chlamydomonas reinhardtii, Chlamydomonas reinhardtii 11/32-90 [Kloeck 1989]
- honey bee; Apis mellifera [Brosemer 1969, Fink 1975]
- inbred Lewis strain euthyroid, hyperthyroid and hypothyroid male and female rats; Rattus norvegicus [Rauchova 2011]
- isoforms Gdp1, Gut2; Saccharomyces cerevisiae [Pahlman 2002]
- isoforms Gdp1p, Gdp2p; Saccharomyces cerevisiae [Valadi 2004]
- japanese quail; Coturnix japonica [Yamada 1972]
- jerboa; Jaculus orientalis [Berrada 2002]
- mediterranean fruit fly; Ceratitis capitata, Ceratitis capitata Wiedemann [Fernandez-Sousa 1977]
- new Zealand white; Oryctolagus cuniculus [Warkentin 1973]
- overexprssion of glycerol-3-phosphate dehydrogenase results in the production of more glycerol and less ethanol during fermentation; Saccharomyces cerevisiae [Cambon 2006]
- spinach, cv Long Standing Bloomsdale; Spinacia oleracea [Gee 1988]
- strain Leishmania mexicana mexicana; Leishmania mexicana [Kohl 1996]
- strain Trypanosoma brucei brucei; Trypanosoma brucei [Kohl 1996]
- three GPDH genes, CrGPDH1, CrGPDH2, and CrGPDH3; Chlamydomonas reinhardtii, Chlamydomonas reinhardtii CC-125 [Herrera-Valencia 2012]
- van Rij strain 26, salt-tolerant; Debaryomyces hansenii [Nilsson 1990]
- yellow jacket; Vespula germanica [Fink 1975]
- A0A060KZ16 (A0A060KZ16: several strains); Saccharomyces kudriavzevii [Oliveira 2014]
- A0A0B5KTL4, A0A0B5KYA7; Chlamydomonas reinhardtii [Casais-Molina 2016]
- A0A140JW76, A0A140JW77 (A0A140JW76: an osmotolerant yeast isolated from soil outside a food factory; A0A140JW77: an osmotolerant yeast isolated from soil outside a food factory); Wickerhamiella versatilis, Wickerhamiella versatilis SN-18 [Mizushima 2016]
- A5Z0R9; Millerozyma farinosa [Peng 2010]
- D2XN65; Sus scrofa [Gao 2011]
- GLY1 (Q949Q0); Arabidopsis thaliana [Singh 2016]
- GPD (A8W1U0); Pichia kudriavzevii [Chen 2008]
- GPD (Q6VPR1); Debaryomyces hansenii [Thome 2004, Gori 2005]
- GPD1 (P08507); Oryctolagus cuniculus [Orr 2014]
- Gpd1 (P13707); Mus musculus [Izuchi 2021]
- GPD1 (P21695); Homo sapiens [Ou 2006, Reyes 2016a, Zhou 2017]
- GPD1 (Q00055); Saccharomyces cerevisiae, Saccharomyces cerevisiae ATCC 204508 [Gori 2005, Chhikara 2018, Abdullah 2018]
- GPD1 (Q00055) (GPD1 (Q00055): strain S288c; several strains); Saccharomyces cerevisiae [Oliveira 2014]
- GPD1 (Q00055) (gene YDL022W encoding GPD1); Saccharomyces cerevisiae [Alarcon 2012]
- GPDH-1 (B4XU24), GPDH-2 (B4XU25); Triatoma infestans [Stroppa 2013, Stroppa 2014]
- GPDH-1 (B4XU24), GPDH-2 (B4XU25) (GPDH-1 (B4XU24): isozyme GPDH-1; GPDH-2 (B4XU25): isozyme GPDH-2); Triatoma infestans [Mercedes Stroppa 2008]
- GPDH1 (C5H3W0), GPDH2 (C5H3W1) (GPDH1 (C5H3W0): isozyme GPDH1; GPDH2 (C5H3W1): isozyme GPDH2); Dunaliella viridis, Dunaliella viridis SHU [He 2009b]
- Gpdh1 (P13706); Drosophila melanogaster [Li 2019]
- GPDHC1 (O22216); Arabidopsis thaliana [Shen 2006]
- LOC100383152 (A0A1D6HW80), A0A345VNI9, B4FA85, B4FVR2, B4FZV9 (LOC100383152 (A0A1D6HW80): isoform GPDH5; B4FA85: isoform GPDH3; B4FZV9: isoform GPDH4); Zea mays [Zhao 2018]
- Q52ZA0; Dunaliella salina 435 [Cai 2013]
- Q52ZA0, GPDH1 (V9MH41); Dunaliella salina [Cai 2013]

References:
[Misset 1986] Misset, O.; Bos, O.J.M.; Opperdoes, F.R. Glycolytic enzymes of Trypanosoma brucei. Simultaneous purification, intraglycosomal concentrations and physical properties (1986), Eur. J. Biochem., 157, 441-453.
[Albertyn 1992] Albertyn, J.; Van Tonder, A.; Prior, B.A. Purification and characterization of glycerol-3-phosphate dehydrogenase of Saccharomyces cerevisiae (1992), FEBS Lett., 308, 130-132.
[Baranowski 1963] Baranowski, T. alpha-Glycerophosphate dehydrogenase (1963), The Enzymes, 2nd Ed. (Boyer, P. D. , Lardy, H. , Myrbäck, K. , eds. ), 7, 85-96.
[Brosemer 1969] Brosemer, R.W.; Kuhn, R.W. Comparative structural properties of honeybee and rabbit alpha-glycerophosphate dehydrogenases (1969), Biochemistry, 8, 2095-2105.
[Yamada 1972] Yamada, M. Studies on L-glycerol-3-phosphate dehydrogenases in Japanese quail, Coturnix coturnix japonica. I. Multiple components and some enzymatic properties of nicotinamide adenine dinucleotide-linked L-glycerol-3-phosphate dehydrogenase from liver and testes (1972), J. Biochem., 72, 1081-1086.
[Bentley 1973] Bentley, P.; Dickinson, F.M.; Jones, I.G. Purification and properties of rabbit muscle L-glycerol 3-phosphate dehydrogenase (1973), Biochem. J., 135, 853-859.
[Warkentin 1973] Warkentin, D.L.; Fondy, T.P. Isolation and characterization of cytoplasmic L-glycerol-3-phosphate dehydrogenase from rabbit renal adipose tissue and its comparison with the skeletal muscle enzyme (1973), Eur. J. Biochem., 36, 97-109.
[McGinnis 1974] McGinnis, J.F.; DeVellis, J. Purification and characterization of rat brain glycerol phosphate dehydrogenase (1974), Biochim. Biophys. Acta, 364, 17-27.
[Bentley 1974] Bentley, P.; Dickinson, F.M. A study of the coenzyme-binding characteristics of rabbit muscle L-glycerol 3-phosphate dehydrogenase (1974), Biochem. J., 143, 11-17.
[Fink 1975] Fink, S.C.; Brosemer, R.W. Glycerol-3-phosphate dehydrogenase from the honey bee (1975), Methods Enzymol., 41B, 240-245.
[White 1975] White, H.B. Glycerol phosphate dehydrogenase of chicken breast muscle (1975), Methods Enzymol., 41B, 245-249.
[Collier 1976] Collier, G.E.; Sullivan, D.T.; MacIntyre, R.J. Purification of alpha-glycerophosphate dehydrogenase from Drosophila melanogaster (1976), Biochim. Biophys. Acta, 429, 316-323.
[Ostro 1977] Ostro, M.J.; Fondy, T.P. Isolation and characterization of multiple molecular forms of cytosolic NAD-linked glycerol-3-phosphate dehydrogenase from normal and neoplastic rabbit tissues (1977), J. Biol. Chem., 252, 5575-5583.
[Fernandez-Sousa 1977] Fernandez-Sousa, J.M.; Gavilanes, J.G.; Municio, A.M.; Perez-Aranda, A. L-glycerol-3-phosphate dehydrogenase from the insect Ceratitis capitata. Purfication, physicochemical and enzymic properties (1977), Biochim. Biophys. Acta, 481, 6-24.
[McLoughlin 1978] McLoughlin, D.J.; MacQuarrie, R. Purification and properties of the major isozymic form of cytoplasmic glycerol-3-phosphate dehydrogenase from rabbit liver (1978), Biochim. Biophys. Acta, 527, 204-211.
[Santora 1979] Santora, G.T.; Gee, R.; Tolbert, N.E. Isolation of a sn-glycerol 3-phosphate: NAD oxidoreductase from spinach leaves (1979), Arch. Biochem. Biophys., 196, 403-411.
[Kornbluth 1979] Kornbluth, R.; Tracy, P.S.; Fondy, T.P. Isoenzymic forms of NAD-linked glycerol-3-phosphate dehydrogenase from rabbit brain (1979), Biochim. Biophys. Acta, 568, 273-286.
[Niesel 1980] Niesel, D.W.; Bewley, G.C.; Miller, S.G.; Armstrong, F.B.; Lee, C.Y. Purification and structural analysis of the soluble sn-glycerol-3-phosphate dehydrogenase isozymes in Drosophila melanogaster (1980), J. Biol. Chem., 255, 4073-4080.
[Narise 1980] Narise, S. Purification and biochemical properties of allelic forms of cytoplasmic glycerol-3-phosphate dehydrogenase from Drosophila virilis (1980), Biochim. Biophys. Acta, 615, 289-298.
[Niesel 1982] Niesel, D.W.; Bewley, G.C.; Lee, C.Y.; Armstrong, F.B. sn-Glycerol-3-phospate dehydrogenase (soluble) from Drosophila melanogaster (1982), Methods Enzymol., 89, 296-301.
[Merkel 1982] Merkel, J.R.; Straume, M.; Sajer, S.A.; Hopfer, R.L. Purification and some properties of sn-glycerol-3-phosphate dehydrogenase from Saccharomyces cerevisiae (1982), Anal. Biochem., 122, 180-185.
[Zolnierowicz 1986] Zolnierowicz, S.; Swierczynski, J.; Zelewski, L. Isolation and properties of glycerol-3-phosphate oxidoreductase from human placenta (1986), Eur. J. Biochem., 154, 161-166.
[Gee 1988] Gee, R.W.; Byerrum, R.U.; Gerber, D.W.; Tolbert, N.E. Differential inhibition and activation of two leaf dihydroxyacetone phosphate reductases (1988), Plant Physiol., 87, 379-383.
[Kloeck 1989] Kloeck, G.; Kreuzberg, K. Kinetic properties of a sn-glycerol-3-phosphate dehydrogenase purified from the unicellular alga Chlamydomonas reinhardtii (1989), Biochim. Biophys. Acta, 991, 347-352.
[Nilsson 1990] Nilsson, A.; Adler, L. Purification and characterization of glycerol-3-phosphate dehydrogenase (NAD+) in the salt-tolerant yeast Debaryomyces hansenii (1990), Biochim. Biophys. Acta, 1034, 180-185.
[Fillinger 2001] Fillinger, S.; Ruijter, G.; Tamas, M.J.; Visser, J.; Thevelein, J.M.; d`Enfert, C. Molecular and physiological characterization of the NAD-dependent glycerol 3-phosphate dehydrogenase in the filamentous fungus Aspergillus nidulans (2001), Mol. Microbiol., 39, 145-157.
[Suresh 2000] Suresh, S.; Turley, S.; Opperdoes, F.R.; Michels, P.A.M.; Hol, W.G.J. A potential target enzyme for trypanocidal drugs revealed by the crystal structure of NAD-dependent glycerol-3-phosphate dehydrogenase from Leishmania mexicana (2000), Structure, 8, 541-552.
[Marche 2000] Marche, S.; Michels, P.A.M.; Opperdoes, F.R. Comparative study of Leishmania mexicana and trypanosoma brucei NAD-dependent glycerol-3-phosphate dehydrogenase (2000), Mol. Biochem. Parasitol., 106, 83-91.
[Praphakar 1998] Praphakar, P.; Laboy, J.I.; Wang, J.; Budker, T.; Din, Z.Z.; Chobanian, M.; Fahien, L.A. Effect of NADH-X on cytosolic glycerol-3-phosphate dehydrogenase (1998), Arch. Biochem. Biophys., 360, 195-205.
[Kohl 1996] Kohl, L.; Drmota, T.; Do Thi, C.D.; Callens, M.; Van Beeumen, J.; Opperdoes, F.R.; Michels, P.A.M. Clonig and characterization of the NAD-linked glycerol-3-phosphate dehydrogenase of Trypanosoma brucei brucei and Leishmania mexicana mexicana and expression of the trypanosome enzyme in Escherichia coli (1996), Mol. Biochem. Parasitol., 76, 159-173.
[Cai 1996] Cai, J.; Pietzsch, M.; Theobald, U.; Rizzi, M. Fast purification and kinetic studies of the glycerol-3-phosphate dehydrogenase from the yeast Saccharomyces cerevisiae (1996), Biotechnology, 49, 19-27.
[Koekemoer 1995] Koekemoer, T.C.; Litthauer, D.; Oelofsen, W. Isolation and characterization of adipose tissue glycerol-3-phasphate dehydrogenase (1995), Int. J. Biochem. Cell Biol., 27, 625-632.
[Kim 2002] Kim, J.Y.; Park, H.S.; Kang, S.I.; Choi, E.J.; Kim, I.Y. Redox regulation of cytosolic glycerol-3-phosphate dehydrogenase: Cys102 is the target of the redox control and essential for the catalytic activity (2002), Biochim. Biophys. Acta, 1569, 67-74.
[Agboola 2003] Agboola, F.K.; Thomson, A.; Afolayan, A. Isolation and properties of cytoplasmic alpha-glycerol 3-phosphate dehydrogenase from the pectoral muscle of the fruit bat, Eidolon helvum (2003), J. Biochem. Mol. Biol., 36, 159-166.
[Pahlman 2002] Pahlman, I.L.; Larsson, C.; Averet, N.; Bunoust, O.; Boubekeur, S.; Gustafsson, L.; Rigoulet, M. Kinetic regulation of the mitochondrial glycerol-3-phosphate dehydrogenase by the external NADH dehydrogenase in Saccharomyces cerevisiae (2002), J. Biol. Chem., 277, 27991-27995.
[Valadi 2004] Valadi, A.; Granath, K.; Gustafsson, L.; Adler, L. Distinct intracellular localization of Gpd1p and Gpd2p, the two yeast isoforms of NAD+-dependent glycerol-3-phosphate dehydrogenase, explains their different contributions to redox-driven glycerol production (2004), J. Biol. Chem., 279, 39677-39685.
[Berrada 2002] Berrada, W.; Naya, A.; Iddar, A.; Bourhim, N. Purification and characterization of cytosolic glycerol-3-phosphate dehydrogenase from skeletal muscle of jerboa (Jaculus orientalis) (2002), Mol. Cell. Biochem., 231, 117-127.
[Garcia-Solis 2002] Garcia-Solis, P.; Moncada-Alvarez, M.C.; Martinez-Coria, H.; Luna, M.; Aramburo, C.; Salazar-Olivo, L.A. Glycerol-3-phosphate dehydrogenase (E.C.1.1.1.8) is expressed in cultured chicken embryonic adipofibroblasts and upregulated by embryonic chicken serum (2002), Poult. Sci., 81, 1709-1713.
[Thome 2004] Thome, P.E. Isolation of a GPD gene from Debaryomyces hansenii encoding a glycerol 3-phosphate dehydrogenase (NAD+) (2004), Yeast, 21, 119-126.
[Chowdhury 2005] Chowdhury, S.K.; Gemin, A.; Singh, G. High activity of mitochondrial glycerophosphate dehydrogenase and glycerophosphate-dependent ROS production in prostate cancer cell lines (2005), Biochem. Biophys. Res. Commun., 333, 1139-1145.
[Miwa 2005] Miwa, S.; Brand, M.D. The topology of superoxide production by complex III and glycerol 3-phosphate dehydrogenase in Drosophila mitochondria (2005), Biochim. Biophys. Acta, 1709, 214-219.
[Mracek 2005] Mracek, T.; Jesina, P.; Krivakova, P.; Bolehovska, R.; Cervinkova, Z.; Drahota, Z.; Houstek, J. Time-course of hormonal induction of mitochondrial glycerophosphate dehydrogenase biogenesis in rat liver (2005), Biochim. Biophys. Acta, 1726, 217-223.
[Thome 2005] Thome, P.E. Heterologous expression of glycerol 3-phosphate dehydrogenase gene [DhGPD1] from the osmotolerant yeast Debaryomyces hansenii in Saccharomyces cerevisiae (2005), Curr. Microbiol., 51, 87-90.
[Driedzic 2006] Driedzic, W.R.; Clow, K.A.; Short, C.E.; Ewart, K.V. Glycerol production in rainbow smelt (Osmerus mordax) may be triggered by low temperature alone and is associated with the activation of glycerol-3-phosphate dehydrogenase and glycerol-3-phosphatase (2006), J. Exp. Biol., 209, 1016-1023.
[Ou 2006] Ou, X.; Ji, C.; Han, X.; Zhao, X.; Li, X.; Mao, Y.; Wong, L.L.; Bartlam, M.; Rao, Z. Crystal structures of human glycerol 3-phosphate dehydrogenase 1 (GPD1) (2006), J. Mol. Biol., 357, 858-869.
[Jeong 2006] Jeong, D.W.; Cho, I.T.; Kim, T.S.; Bae, G.W.; Kim, I.H.; Kim, I.Y. Effects of lactate dehydrogenase suppression and glycerol-3-phosphate dehydrogenase overexpression on cellular metabolism (2006), Mol. Cell. Biochem., 284, 1-8.
[Shen 2006] Shen, W.; Wei, Y.; Dauk, M.; Tan, Y.; Taylor, D.C.; Selvaraj, G.; Zou, J. Involvement of a glycerol-3-phosphate dehydrogenase in modulating the NADH/NAD+ ratio provides evidence of a mitochondrial glycerol-3-phosphate shuttle in Arabidopsis (2006), Plant Cell, 18, 422-441.
[Gori 2005] Gori, K.; Mortensen, H.D.; Arneborg, N.; Jespersen, L. Expression of the GPD1 and GPP2 orthologues and glycerol retention during growth of Debaryomyces hansenii at high NaCl concentrations (2005), Yeast, 22, 1213-1222.
[Cambon 2006] Cambon, B.; Monteil, V.; Remize, F.; Camarasa, C.; Dequin, S. Effects of GPD1 overexpression in Saccharomyces cerevisiae commercial wine yeast strains lacking ALD6 genes (2006), Appl. Environ. Microbiol., 72, 4688-4694.
[Guerra 2006] Guerra, D.G.; Decottignies, A.; Bakker, B.M.; Michels, P.A. The mitochondrial FAD-dependent glycerol-3-phosphate dehydrogenase of Trypanosomatidae and the glycosomal redox balance of insect stages of Trypanosoma brucei and Leishmania spp (2006), Mol. Biochem. Parasitol., 149, 155-169.
[Liebscher 2006] Liebscher, R.S.; Richards, R.C.; Lewis, J.M.; Short, C.E.; Muise, D.M.; Driedzic, W.R.; Ewart, K.V. Seasonal freeze resistance of rainbow smelt (Osmerus mordax) is generated by differential expression of glycerol-3-phosphate dehydrogenase, phosphoenolpyruvate carboxykinase, and antifreeze protein genes (2006), Physiol. Biochem. Zool., 79, 411-423.
[Tsang 2008] Tsang, W.Y.; Amyes, T.L.; Richard, J.P. A substrate in pieces: allosteric activation of glycerol 3-phosphate dehydrogenase (NAD+) by phosphite dianion (2008), Biochemistry, 47, 4575-4582.
[Popp 2008] Popp, A.; Nguyen, H.T.; Boulahya, K.; Bideaux, C.; Alfenore, S.; Guillouet, S.E.; Nevoigt, E. Fermentative production of L-glycerol 3-phosphate utilizing a Saccharomyces cerevisiae strain with an engineered glycerol biosynthetic pathway (2008), Biotechnol. Bioeng., 100, 497-505.
[Chen 2008] Chen, X.; Fang, H.; Rao, Z.; Shen, W.; Zhuge, B.; Wang, Z.; Zhuge, J. Cloning and characterization of a NAD(+)-dependent glycerol-3-phosphate dehydrogenase gene from Candida glycerinogenes, an industrial glycerol producer (2008), FEMS Yeast Res., 8, 725-734.
[Zheng 2008] Zheng, Y.; Zhao, L.; Zhang, J.; Zhang, H.; Ma, X.; Wei, D. Production of glycerol from glucose by coexpressing glycerol-3-phosphate dehydrogenase and glycerol-3-phosphatase in Klebsiella pneumoniae (2008), J. Biosci. Bioeng., 105, 508-512.
[Ishijima 2008] Ishijima, S.; Takashima, T.; Ikemura, T.; Izutani, Y. Gymnemic acid interacts with mammalian glycerol-3-phosphate dehydrogenase (2008), Mol. Cell. Biochem., 310, 203-208.
[Chanda 2008] Chanda, B.; Venugopal, S.C.; Kulshrestha, S.; Navarre, D.A.; Downie, B.; Vaillancourt, L.; Kachroo, A.; Kachroo, P. Glycerol-3-phosphate levels are associated with basal resistance to the hemibiotrophic fungus Colletotrichum higginsianum in Arabidopsis (2008), Plant Physiol., 147, 2017-2019.
[Yeh 2008] Yeh, J.I.; Chinte, U.; Du, S. Structure of glycerol-3-phosphate dehydrogenase, an essential monotopic membrane enzyme involved in respiration and metabolism (2008), Proc. Natl. Acad. Sci. USA, 105, 3280-3285.
[Mercedes Stroppa 2008] Mercedes Stroppa, M.; Carriazo, C.; Soria, N.; Pereira, R.; Gerez de Burgos, N.M. Differential tissue and flight developmental expression of glycerol-3-phosphate dehydrogenase isozymes in the Chagas disease vector Triatoma infestans (2008), Am. J. Trop. Med. Hyg., 79, 28-35.
[Hagopian 2008] Hagopian, K.; Ramsey, J.J.; Weindruch, R. Enzymes of glycerol and glyceraldehyde metabolism in mouse liver: effects of caloric restriction and age on activities (2008), Biosci. Rep., 28, 107-115.
[Lee 2008] Lee, D.H.; Kim, M.D.; Ryu, Y.W.; Seo, J.H. Cloning and characterization of CmGPD1, the Candida magnoliae homologue of glycerol-3-phosphate dehydrogenase (2008), FEMS Yeast Res., 8, 1324-1333.
[Eanes 2009] Eanes, W.F.; Merritt, T.J.; Flowers, J.M.; Kumagai, S.; Zhu, C.T. Direct evidence that genetic variation in glycerol-3-phosphate and malate dehydrogenase genes (Gpdh and Mdh1) affects adult ethanol tolerance in Drosophila melanogaster (2009), Genetics, 181, 607-614.
[Anunciado-Koza 2008] Anunciado-Koza, R.; Ukropec, J.; Koza, R.A.; Kozak, L.P. Inactivation of UCP1 and the glycerol phosphate cycle synergistically increases energy expenditure to resist diet-induced obesity (2008), J. Biol. Chem., 283, 27688-27697.
[Taleux 2009] Taleux, N.; Guigas, B.; Dubouchaud, H.; Moreno, M.; Weitzel, J.M.; Goglia, F.; Favier, R.; Leverve, X.M. High expression of thyroid hormone receptors and mitochondrial glycerol-3-phosphate dehydrogenase in the liver is linked to enhanced fatty acid oxidation in Lou/C, a rat strain resistant to obesity (2009), J. Biol. Chem., 284, 4308-4316.
[He 2009a] He, M.L.; Wang, Y.; You, J.S.; Mir, P.S.; McAllister, T.A. Effect of a seaweed extract on fatty acid accumulation and glycerol-3-phosphate dehydrogenase activity in 3T3-L1 adipocytes (2009), Lipids, 44, 125-132.
[He 2009b] He, Y.; Meng, X.; Fan, Q.; Sun, X.; Xu, Z.; Song, R. Cloning and characterization of two novel chloroplastic glycerol-3-phosphate dehydrogenases from Dunaliella viridis (2009), Plant Mol. Biol., 71, 193-205.
[Kumar 2011] Kumar, S.; Kalyanasundaram, G.T.; Gummadi, S.N. Differential response of the catalase, superoxide dismutase and glycerol-3-phosphate dehydrogenase to different environmental stresses in Debaryomyces nepalensis NCYC 3413 (2011), Curr. Microbiol., 62, 382-387.
[Rauchova 2011] Rauchova, H.; Mracek, T.; Novak, P.; Vokurkova, M.; Soukup, T. Glycerol-3-phosphate dehydrogenase expression and oxygen consumption in liver mitochondria of female and male rats with chronic alteration of thyroid status (2011), Horm. Metab. Res., 43, 43-47.
[Carmon 2010] Carmon, A.; Chien, J.; Sullivan, D.; MacIntyre, R. The alpha glycerophosphate cycle in Drosophila melanogaster V. molecular analysis of alpha glycerophosphate dehydrogenase and alpha glycerophosphate oxidase mutants (2010), J. Hered., 101, 218-224.
[Guo 2011] Guo, Z.P.; Zhang, L.; Ding, Z.Y.; Wang, Z.X.; Shi, G.Y. Improving ethanol productivity by modification of glycolytic redox factor generation in glycerol-3-phosphate dehydrogenase mutants of an industrial ethanol yeast (2011), J. Ind. Microbiol. Biotechnol., 38, 935-943.
[Gao 2011] Gao, Y.Z.; Jiang, Y.; Wu, X.; Bai, C.Y.; Pan, Y.C.; Sun, Y.Z. Molecular characteristics and expression profiles of glycerol-3-phosphate dehydrogenase 1 (GPD1) gene in pig (2011), Mol. Biol. Rep., 38, 1875-1881.
[Kota 2010] Kota, V.; Rai, P.; Weitzel, J.M.; Middendorff, R.; Bhande, S.S.; Shivaji, S. Role of glycerol-3-phosphate dehydrogenase 2 in mouse sperm capacitation (2010), Mol. Reprod. Dev., 77, 773-783.
[Kao 2010] Kao, C.C.; Wu, B.T.; Tsuei, Y.W.; Shih, L.J.; Kuo, Y.L.; Kao, Y.H. Green tea catechins: inhibitors of glycerol-3-phosphate dehydrogenase (2010), Planta Med., 76, 694-696.
[Peng 2010] Peng, F.; Li, G.; Wang, X.; Jiang, Y.; Yang, Y. Cloning and characterization of a glycerol-3-phosphate dehydrogenase (NAD+) gene from the halotolerant yeast Pichia farinosa (2010), Yeast, 27, 115-121.
[Alarcon 2012] Alarcon, D.A.; Nandi, M.; Carpena, X.; Fita, I.; Loewen, P.C. Structure of glycerol-3-phosphate dehydrogenase (GPD1) from Saccharomyces cerevisiae at 2.45 A resolution (2012), Acta Crystallogr. Sect. F, 68, 1279-1283.
[Herrera-Valencia 2012] Herrera-Valencia, V.A.; Macario-Gonzalez, L.A.; Casais-Molina, M.L.; Beltran-Aguilar, A.G.; Peraza-Echeverria, S. In silico cloning and characterization of the glycerol-3-phosphate dehydrogenase (GPDH) gene family in the green microalga Chlamydomonas reinhardtii (2012), Curr. Microbiol., 64, 477-485.
[Fan 2011] Fan, Y.; Wang, X.; Deng, C.; Huang, Y.; Wang, L.; Chen, W.; Liang, C.; Li, X.; Wu, Z.; Yu, X. Molecular cloning, expression, and immunolocalization of the NAD+-dependent glycerol 3-phosphate dehydrogenase (GPD) from Clonorchis sinensis (2011), Parasitol. Res., 109, 621-626.
[de la Roche 2012] de la Roche, M.; Tessier, S.N.; Storey, K.B. Structural and functional properties of glycerol-3-phosphate dehydrogenase from a mammalian hibernator (2012), Protein J., 31, 109-119.
[Chen 2011] Chen, H.; Lao, Y.M.; Jiang, J.G. Effects of salinities on the gene expression of a (NAD+)-dependent glycerol-3-phosphate dehydrogenase in Dunaliella salina (2011), Sci. Total Environ., 409, 1291-1297.
[Mizushima 2016] Mizushima, D.; Iwata, H.; Ishimaki, Y.; Ogihara, J.; Kato, J.; Kasumi, T. Two glycerol 3-phosphate dehydrogenase isogenes from Candida versatilis SN-18 play an important role in glycerol biosynthesis under osmotic stress (2016), J. Biosci. Bioeng., 121, 523-529.
[Lakshmanan 2015] Lakshmanan, M.; Yu, K.; Koduru, L.; Lee, D.Y. In silico model-driven cofactor engineering strategies for improving the overall NADP(H) turnover in microbial cell factories (2015), J. Ind. Microbiol. Biotechnol., 42, 1401-1414.
[Stroppa 2013] Stroppa, M.M.; Lagunas, M.S.; Carriazo, C.S.; Garcia, B.A.; Iraola, G.; Panzera, Y.; Gerez de Burgos, N.M. Differential expression of glycerol-3-phosphate dehydrogenase isoforms in flight muscles of the Chagas disease vector Triatoma infestans (Hemiptera, Reduviidae) (2013), Am. J. Trop. Med. Hyg., 88, 1146-1151.
[Stroppa 2014] Stroppa, M.M.; Carriazo, C.S.; Gerez de Burgos, N.M.; Garcia, B.A. Daily variations in the glycerol-3-phosphate dehydrogenase isoforms expression in Triatoma infestans flight muscles (2014), Am. J. Trop. Med. Hyg., 91, 399-405.
[Reyes 2016a] Reyes, A.C.; Amyes, T.L.; Richard, J.P. Enzyme architecture: a startling role for Asn270 in glycerol 3-phosphate dehydrogenase-catalyzed hydride transfer (2016), Biochemistry, 55, 1429-1432.
[Ruberto 2016] Ruberto, A.A.; Childers, C.L.; Storey, K.B. Purification and properties of glycerol-3-phosphate dehydrogenase from the liver of the hibernating ground squirrel, Urocitellus richardsonii (2016), Comp. Biochem. Physiol. B, 202, 48-55.
[Yang 2017] Yang, H.; Chen, H.; Hao, G.; Mei, T.; Zhang, H.; Chen, W.; Chen, Y. Increased fatty acid accumulation following overexpression of glycerol-3-phosphate dehydrogenase and suppression of beta-oxidation in oleaginous fungus Mortierella alpina (2017), Eur. J. Lipid Sci. Technol., 119, n/a 1600113.
[Reyes 2016b] Reyes, A.C.; Amyes, T.L.; Richard, J.P. Structure-reactivity effects on intrinsic primary kinetic isotope effects for hydride transfer catalyzed by glycerol-3-phosphate dehydrogenase (2016), J. Am. Chem. Soc., 138, 14526-14529.
[Reyes 2016c] Reyes, A.C.; Amyes, T.L.; Richard, J.P. Enzyme architecture: self-assembly of enzyme and substrate pieces of glycerol-3-phosphate dehydrogenase into a robust catalyst of hydride transfer (2016), J. Am. Chem. Soc., 138, 15251-15259.
[Casais-Molina 2016] Casais-Molina, M.; Peraza-Echeverria, S.; Echevarria-Machado, I.; Herrera-Valencia, V. Expression of Chlamydomonas reinhardtii CrGPDH2 and CrGPDH3 cDNAs in yeast reveals that they encode functional glycerol-3-phosphate dehydrogenases involved in glycerol production and osmotic stress tolerance (2016), J. Appl. Phycol., 28, 219-226.
[Singh 2016] Singh, V.; Singh, P.K.; Siddiqui, A.; Singh, S.; Banday, Z.Z.; Nandi, A.K. Over-expression of Arabidopsis thaliana SFD1/GLY1, the gene encoding plastid localized glycerol-3-phosphate dehydrogenase, increases plastidic lipid content in transgenic rice plants (2016), J. Plant Res., 129, 285-293.
[Guadalupe-Medina 2014] Guadalupe-Medina, V.; Metz, B.; Oud, B.; van Der Graaf, C.M.; Mans, R.; Pronk, J.T.; van Maris, A.J. Evolutionary engineering of a glycerol-3-phosphate dehydrogenase-negative, acetate-reducing Saccharomyces cerevisiae strain enables anaerobic growth at high glucose concentrations (2014), Microb. Biotechnol., 7, 44-53.
[Cai 2013] Cai, M.; He, L.H.; Yu, T.Y. Molecular clone and expression of a NAD+-dependent glycerol-3-phosphate dehydrogenase isozyme gene from the halotolerant alga Dunaliella salina (2013), PLoS ONE, 8, e62287.
[Oliveira 2014] Oliveira, B.M.; Barrio, E.; Querol, A.; Perez-Torrado, R. Enhanced enzymatic activity of glycerol-3-phosphate dehydrogenase from the cryophilic Saccharomyces kudriavzevii (2014), PLoS ONE, 9, e87290.
[Orr 2014] Orr, A.L.; Ashok, D.; Sarantos, M.R.; Ng, R.; Shi, T.; Gerencser, A.A.; Hughes, R.E.; Brand, M.D. Novel inhibitors of mitochondrial sn-glycerol 3-phosphate dehydrogenase (2014), PLoS ONE, 9, e89938.
[Chhikara 2018] Chhikara, S.; Abdullah, H.M.; Akbari, P.; Schnell, D.; Dhankher, O.P. Engineering Camelina sativa (L.) Crantz for enhanced oil and seed yields by combining diacylglycerol acyltransferase1 and glycerol-3-phosphate dehydrogenase expression (2018), Plant Biotechnol. J., 16, 1034-1045 .
[Izuchi 2021] Izuchi, R.; Katsuki, T. Pomolic acid in persimmon peel suppresses the increase in glycerol-3 phosphate dehydrogenase activity in 3T3-L1 adipocytes (2021), Biosci. Biotechnol. Biochem., 85, 691-696 .
[Abdullah 2018] Abdullah, H.M.; Chhikara, S.; Akbari, P.; Schnell, D.J.; Pareek, A.; Dhankher, O.P. Comparative transcriptome and metabolome analysis suggests bottlenecks that limit seed and oil yields in transgenic Camelina sativa expressing diacylglycerol acyltransferase 1 and glycerol-3-phosphate dehydrogenase (2018), Biotechnol. Biofuels, 11, 335 .
[Li 2019] Li, H.; Rai, M.; Buddika, K.; Sterrett, M.; Luhur, A.; Mahmoudzadeh, N.; Julick, C.; Pletcher, R.; Chawla, G.; Gosney, C.; Burton, A.; Karty, J.; Montooth, K.; Sokol, N.; Tennessen, J. Lactate dehydrogenase and glycerol-3-phosphate dehydrogenase cooperatively regulate growth and carbohydrate metabolism during Drosophila melanogaster larval development (2019), Development, 146, dev175315 .
[Zhou 2017] Zhou, C.; Yu, J.; Wang, M.; Yang, J.; Xiong, H.; Huang, H.; Wu, D.; Hu, S.; Wang, Y.; Chen, X.Z.; Tang, J. Identification of glycerol-3-phosphate dehydrogenase 1 as a tumour suppressor in human breast cancer (2017), Oncotarget, 8, 101309 .
[Zhao 2018] Zhao, Y.; Li, X.; Wang, F.; Zhao, X.; Gao, Y.; Zhao, C.; He, L.; Li, Z.; Xu, J. Glycerol-3-phosphate dehydrogenase (GPDH) gene family in Zea mays L. Identification, subcellular localization, and transcriptional responses to abiotic stresses (2018), PLoS ONE, 13, e0200357 .